Reaction catalysed:
- (2R)-S-methyl-3-phospho-1-thioglycerate + H2O = (2R)-S-methyl-1-thioglycerate + phosphate
Rhea reactions: (2R)-S-methyl-3-phospho-1-thioglycerate + H2O = (2R)-S-methyl-1-thioglycerate + phosphate (RHEA:16081)

This is EC 3.1.3.14, methylphosphothioglycerate phosphatase.
Class: Hydrolases (EC 3.-.-.-) > Acting on ester bonds (EC 3.1.-.-) > Phosphoric monoester hydrolases (EC 3.1.3.-)
